Automatic matches of the figure's words to Homo sapiens gene names (unchecked): BDNF, NGF, EGF, IL6, LIF, SRC, FOS, ZEB1, ZEB2, SNAI2, BAD, FOXO3

Caption: MEK5 regulation and downstream targets. MEK5/ERK5 pathway activation can occur through extracellular stressors, mitogens or cytokine activation. Activation of this pathway may lead to epithelial mesenchymal transitions (EMT), cell survival, anti-apoptotic signaling and an increase in cell proliferation.
Paper: MEK5/ERK5 Pathway: The first fifteen years. Barbara A. Drew, et al. Biochim Biophys Acta. ;1825(1):37-48. PMC3954580, F2
Pathway figure: MEK5 regulation and downstream targets
